CSF1R (colony stimulating factor 1 receptor)
Signalling relations curated in SPIKE. Organism: Homo sapiens.

Upstream: FOXP1 regulates (effect not stated) CSF1R by transcription regulation [Shi 2004, PMID 15286807]
Upstream: ELAVL1 activates (+) CSF1R by mrna stability [Woo 2009, PMID 19151756]
Upstream: PAX5 inhibits (-) CSF1R by transcription regulation [Rosmarin 2005, PMID 15676205]
Upstream: CSF1 activates (+) CSF1R by physical interaction
Upstream: RUNX1 activates (+) CSF1R by transcription regulation [Rosmarin 2005, PMID 15676205]
Upstream: CEBPA activates (+) CSF1R by transcription regulation [Rosmarin 2005, PMID 15676205]
Upstream: SPI1 regulates (effect not stated) CSF1R by transcription regulation [Zhang 1994, PMID 8264604]
Interacts with: FYN (IP) [PMID 16713569]